Biosynthesis of diazaquinomycin A, diazaquinomycin E, diazaquinomycin F, diazaquinomycin G in Streptomyces sp. F001

Organism: Streptomyces sp. F001 (NCBI taxon 1510026)
Biosynthetic class: other, shikimate-derived
Locus: QZWF01000007.1, positions 257859-281361
Annotation: completeness complete, quality questionable.

Compounds
- diazaquinomycin A: C20H22N2O4, 354.1580 Da; SMILES CCCC1=C(C(=O)NC2=C1C(=O)C3=C(C2=O)NC(=O)C(=C3CCC)C)C; bioactivity: antibacterial, cytotoxic; database ids pubchem:122105
- diazaquinomycin E: C22H26N2O4, 382.1893 Da; SMILES CCCCCC1=CC(=O)NC2=C1C(=O)C3=C(C2=O)NC(=O)C=C3CCCCC; bioactivity: antibacterial, cytotoxic; structure evidence: NMR; Mass spectrometry; database ids pubchem:134814868
- diazaquinomycin F: C21H24N2O4, 368.1736 Da; SMILES O=C(C(N1)=C2C(CCCCC)=CC1=O)C(NC(C(C)=C3CCC)=O)=C3C2=O; bioactivity: antibacterial, cytotoxic; structure evidence: NMR; Mass spectrometry
- diazaquinomycin G: C21H24N2O4, 368.1736 Da; SMILES O=C(C(N1)=C2C(CCC)=CC1=O)C(NC(C(C)=C3CCCCC)=O)=C3C2=O; bioactivity: antibacterial, cytotoxic; structure evidence: NMR; Mass spectrometry

additional key publication:Braesel, J., Lee, J.-H., Arnould, B., Murphy, B.T., Eustaquio, A.S. (2019) Diazaquinomycin biosynthetic gene clusters from marine and freshwater actinomycetes. J. Nat. Prod., in revisionBraesel, J.; Clark, C. M., Kunstman, K. J., Green, S. J., Maienschein-Cline, M., Murphy, B. T., Eustáquio, A. S. (2019) Genome sequence of marine-derived Streptomyces sp. F001, a producer of akashin A and diazaquinomycins. submitted to Microbiology Resource Announcement

Genes, in cluster order
- StrepF001_25885 (RZB16697.1; 270 aa, - strand): acetyltransferase
- StrepF001_25890 (RZB16698.1; 270 aa, - strand): acetyltransferase
- StrepF001_25895 (RZB16699.1; 353 aa, - strand): amidohydrolase
- StrepF001_25900 (RZB16700.1; 134 aa, - strand): nuclear transport factor 2 family protein
- StrepF001_25905 (RZB16701.1; 226 aa, + strand): NAD(P)H dehydrogenase
- StrepF001_25910 (RZB16702.1; 234 aa, + strand): SDR family oxidoreductase. predicted role: other
- StrepF001_25915 (RZB16703.1; 334 aa, - strand): ketoacyl-ACP synthase III. predicted role: biosynthetic, additional; domains fabH
- StrepF001_25920 (RZB16704.1; 253 aa, - strand): TetR family transcriptional regulator. predicted role: regulatory
- StrepF001_25925 (RZB16705.1; 215 aa, + strand): NAD-dependent epimerase/dehydratase family protein. predicted role: other
- StrepF001_25930 (RZB16796.1; 376 aa, + strand): transposase
- StrepF001_25935 (RZB16706.1; 547 aa, + strand): phospho-2-dehydro-3-deoxyheptonate aldolase
- StrepF001_25940 (RZB16707.1; 256 aa, + strand): 2,3-dihydro-2,3-dihydroxybenzoate dehydrogenase. predicted role: biosynthetic, additional; domain order PKS_KR; EC 1.3.1.28
- StrepF001_25945 (RZB16708.1; 221 aa, + strand): isochorismatase family protein. predicted role: biosynthetic, additional
- StrepF001_25950 (RZB16709.1; 621 aa, + strand): phenazine-specific anthranilate synthase component I. predicted role: biosynthetic, additional
- pcaB (StrepF001_25955, RZB16710.1; 460 aa, - strand): 3-carboxy-cis,cis-muconate cycloisomerase. predicted role: biosynthetic, additional; EC 5.5.1.2
- StrepF001_25960 (RZB16711.1; 649 aa, - strand): FAD-binding protein
- StrepF001_25965 (RZB16712.1; 396 aa, - strand): FAD-binding protein. predicted role: other
- StrepF001_25970 (RZB16713.1; 523 aa, - strand): acyl-CoA synthetase. predicted role: biosynthetic, additional; domain order AMP-binding
- StrepF001_25975 (RZB16714.1; 192 aa, - strand): SRPBCC family protein. domain order Polyketide_cyc2
- StrepF001_25980 (RZB16715.1; 328 aa, - strand): NADPH:quinone reductase. predicted role: biosynthetic, additional; domain order PKS_ER

References: doi:10.3390/md12063574, doi:10.1016/S0040-4039(00)88190-3, PMID 30896942